Glycan: (Gal)1 (GlcNAc)2 (LFuc)1 (Man)3 (Asn)1
KEGG glycan G13058

Properties
  Mass: 1201.1 (Asn)
  Composition: (Gal)1 (GlcNAc)2 (LFuc)1 (Man)3 (Asn)1

Reactions
  G13057 + H2O <=> N-Acetyl-D-glucosamine + G13058 (R09323, EC 3.2.1.52)
  GDP-L-fucose + G13058 <=> GDP + G13059 (R09324, EC 2.4.1.-)

Pathways
  Various types of N-glycan biosynthesis (map00513)
  Metabolic pathways (map01100)
